Disaccharides
Mus musculus, Comparative Toxicogenomics Database, MeSH D004187

Effects on cell and tissue processes:
- [2-chloroethyl ethyl sulfide affects metabolic process] which affects the abundance of Disaccharides, in Plasma (PMID 34534560)
